MNXR117549: RXN-12429.c

Reaction: agaropentaose + 3,6-anhydro-alpha-L-galactopyranose = neoagarohexaose + H2O
Mass and charge balanced.
Compounds:
- agaropentaose (MNXM726387; metacycM:CPD-13439), C30H48O24, charge 0, SMILES OC[C@H]1O[C@@H](O[C@H]2[C@H]3OC[C@@H]2O[C@@H](O[C@H]2[C@@H](O)[C@@H](CO)O[C@@H](O[C@H]4[C@H]5OC[C@@H]4O[C@@H](O[C@@H]4[C@@H](O)[C@H](O)O[C@H](CO)[C@@H]4O)[C@H]5O)[C@@H]2O)[C@H]3O)[C@H](O)[C@@H](O)[C@H]1O
- 3,6-anhydro-alpha-L-galactopyranose (MNXM738786; chebi:83433), C6H10O5, charge 0, SMILES O[C@H]1[C@@H]2OC[C@H](O[C@H]1O)[C@H]2O
- neoagarohexaose (MNXM8937; metacycM:CPD-13436), C36H56O28, charge 0, SMILES OC[C@H]1O[C@@H](O)[C@H](O)[C@@H](O[C@@H]2O[C@H]3CO[C@@H]([C@@H]2O)[C@@H]3O[C@@H]2O[C@H](CO)[C@H](O)[C@H](O[C@@H]3O[C@H]4CO[C@@H]([C@@H]3O)[C@@H]4O[C@@H]3O[C@H](CO)[C@H](O)[C@H](O[C@@H]4O[C@H]5CO[C@@H]([C@@H]4O)[C@@H]5O)[C@H]3O)[C@H]2O)[C@H]1O
- H2O (WATER; mnx:WATER), H2O, charge 0, SMILES [H]O[H]
EC numbers: 3.2.1.159 (alpha-neoagaro-oligosaccharide hydrolase)

The same reaction in each source database:
- MetaCyc RXN-12429: neoagarohexaose + H2O => 3,6-anhydro-alpha-L-galactopyranose + agaropentaose
- ModelSEED rxn22898 (RXN-12429.c): H2O + neoagarohexaose = 3,6-anhydro-alpha-L-galactopyranose + agaropentaose
